Proposed metabolic pathway involved in xylose assimilation and xylitol biosynthesis in Cy
Genomic and Functional Analysis of a Novel Yeast Cyberlindnera fabianii TBRC 4498 for High-Yield Xylitol Production. Pawarin Bonthong, et al. J Fungi (Basel). 2025 Jun;11(6). PMC12194250, F4

The proposed metabolic pathway involved in xylose assimilation and xylitol biosynthesis in Cy. fabianii TBRC 4498. The putative genes in the metabolic pathway include fungal hexose transporter (HXT), NADPH-dependent D-xylose reductase (XR), xylitol dehydrogenase (XYL2), xylulose kinase (XK), and D-ribulose-5-phosphate 3-epimerase (RPE)
